pep5 biosynthetic gene cluster from Staphylococcus epidermidis (MIBiG BGC0000543)

Organism: Staphylococcus epidermidis (NCBI taxon 1282)
Biosynthetic class: ribosomal, RiPP (RiPP type Lanthipeptide)
Locus: Z49865.1
Annotation: completeness unknown, quality questionable.

Compounds
pep5: C153H258N46O41S6, 3587.7842 Da; SMILES CC[C@H](C)[C@@H](C(=O)N[C@@H](CCCNC(=N)N)C(=O)N[C@@H](C)C(=O)N[C@H](CS)C(=O)N[C@@H](C(C)C)C(=O)N[C@@H](CCCCN)C(=O)N[C@@H](CCC(=O)O)C(=O)N[C@@H](CS)C(=O)N[C@@H](CCC(=O)O)C(=O)N[C@@H](CCCCN)C(=O)N/C(=C\C)/C(=O)N[C@@H](CC(C)C)C(=O)N[C@@H](CCCCN)C(=O)N[C@@H](C)C(=O)N/C(=C\C)/C(=O)N[C@@H](CCCNC(=N)N)C(=O)N[C@@H](CC(C)C)C(=O)N[C@@H](CC1=CC=CC=C1)C(=O)N/C(=C(\C)/S)/C(=O)N[C@@H](C(C)C)C(=O)N[C@@H](CS)C(=O)N[C@@H](CS)C(=O)N[C@@H](CCCCN)C(=O)NCC(=O)N[C@@H](CCCCN)C(=O)N[C@@H](CC(=O)N)C(=O)NCC(=O)N[C@@H](CS)C(=O)N[C@@H](CCCCN)C(=O)O)NC(=O)[C@H](C)NC(=O)[C@@H]2CCCN2C(=O)CNC(=O)[C@H](C)NC(=O)C(=O)CC; bioactivity: antibacterial; database ids pubchem:16132355

Genes, in cluster order
pepT (CAA90021.1; 571 aa, - strand): PepT. predicted role: transport
pepI (CAA90022.1; 69 aa, + strand): PepI
pepA (CAA90023.1; 60 aa, + strand): PepA. predicted role: biosynthetic, additional; domains Antimicr18
pepP (CAA90024.1; 285 aa, + strand): PepP. predicted role: biosynthetic, additional; domains Peptidase_S8
pepB (CAA90025.1; 967 aa, + strand): PepB. predicted role: biosynthetic; domains Lant_dehydr_N, Lanthipeptide_LanB_RRE, Lant_dehydr_C
pepC (CAA90026.1; 398 aa, + strand): PepC. predicted role: biosynthetic; domains LANC_like

References: PMID 7556197